MNXR155150: Transport (ATP-Dependent) into Extracellular Space

Reaction: 12,13-dihydroxy-(9Z)-octadecenoate (MNXM1370724) [side 1] + H(+) (MNXM1) [side 2] + ADP (MNXM40333) [side 2] + phosphate (MNXM9) [side 2] = 12,13-dihydroxy-(9Z)-octadecenoate (MNXM1370724) [side 2] + ATP (MNXM3) [side 2] + H2O (WATER) [side 2]
Mass and charge balanced. Transport between compartments.
Compounds:
- 12,13-dihydroxy-(9Z)-octadecenoate (MNXM1370724; chebi:84028), C18H33O4, charge -1, SMILES CCCCCC(O)C(O)C/C=C\CCCCCCCC(=O)[O-]
- H(+) (MNXM1; mnx:PROTON), H, charge 1, SMILES [H+]
- ADP (MNXM40333; chebi:456216), C10H12N5O10P2, charge -3, SMILES NC1=NC=NC2=C1N=CN2[C@@H]1O[C@H](COP(=O)([O-])OP(=O)([O-])[O-])[C@@H](O)[C@H]1O
- phosphate (MNXM9; chebi:43474), HO4P, charge -2, SMILES [H]OP(=O)([O-])[O-]
- ATP (MNXM3; chebi:30616), C10H12N5O13P3, charge -4, SMILES NC1=NC=NC2=C1N=CN2[C@@H]1O[C@H](COP(=O)([O-])OP(=O)([O-])OP(=O)([O-])[O-])[C@@H](O)[C@H]1O
- H2O (WATER; mnx:WATER), H2O, charge 0, SMILES [H]O[H]

The same reaction in each source database:
- BiGG CE2049te (Transport (ATP-Dependent) into Extracellular Space): ADP C10H12N5O10P2 [cytosol] + H+ [cytosol] + Phosphate [cytosol] + 12,13-hydroxyoctadec-9(Z)-enoate [extracellular] = ATP C10H12N5O13P3 [cytosol] + H2O H2O [cytosol] + 12,13-hydroxyoctadec-9(Z)-enoate [cytosol]
